WD repeat and FYVE domain-containing protein 2
KEGG ortholog K23532
Symbol: WDFY2

[Functional classification]
KEGG Orthology (KO) > Brite Hierarchies > Protein families: genetic information processing > Membrane trafficking
Membrane trafficking > Endocytosis > Clathrin-mediated endocytosis > Others

[Genes in model organisms]
Homo sapiens (human): WDFY2
Mus musculus (house mouse): Wdfy2
Drosophila melanogaster (fruit fly): Wdfy2
Caenorhabditis elegans (nematode): wdfy-2
Rattus norvegicus (rat): Wdfy2
Danio rerio (zebrafish): wdfy2

[References]
Hayakawa A et al. The WD40 and FYVE domain containing protein 2 defines a class of early endosomes necessary for endocytosis. Proc Natl Acad Sci U S A 103:11928-33 (2006) PMID:16873553
